Organism: Nitrosopumilus maritimus (strain SCM1)

Sub-pathway: (S)-dihydroorotate from bicarbonate
Step 2 of 3: Aspartate carbamoyltransferase catalytic subunit, gene pyrB (Nmar_1686), UniProt A9A2Q5, EC 2.1.3.2
  carbamoyl phosphate + L-aspartate = N-carbamoyl-L-aspartate + phosphate + H(+) [RHEA:20013]
  Function: Catalyzes the condensation of carbamoyl phosphate and aspartate to form carbamoyl aspartate and inorganic phosphate, the committed step in the de novo pyrimidine nucleotide biosynthesis pathway.
  Evidence for the pathway: by sequence model

Pathway: UMP biosynthesis via de novo pathway (pyrimidine metabolism) in Nitrosopumilus maritimus (strain SCM1).
